Type: protein
Organism: Homo sapiens

Curated causal relations that act on it:
- SMURF1 (E3 ubiquitin-protein ligase SMURF1) acts, with unknown effect, on [this protein] by ubiquitination.
  Evidence (PMID 20804422; in vitro): Recombinant proteins were used to profile substrate ubiquitination by the Smurf1 ubiquitin ligase on a global scale using protein microarrays. T Proteins ubiquitinated on the protein microarray were confirmed as potential substrates of the Smurf1 activity using an off chip in vitro ubiquitination assay.

Regulated entity: RABEP2
Identifier: Q9H5N1
Protein name: Rab GTPase-binding effector protein 2